Ortholog: GPI mannosyltransferase 4
KEGG ortholog K08098
Symbol: PIGZ, SMP3
EC: 2.4.1.-

## Reactions catalysed
Dolichyl phosphate D-mannose + G00149 <=> Dolichyl phosphate + G00140 (R07129)

## Pathways
Glycosylphosphatidylinositol (GPI)-anchor biosynthesis (map00563)
Metabolic pathways (map01100)

## Functional classification
KEGG Orthology (KO) > Brite Hierarchies > Protein families: metabolism > Glycosyltransferases
Glycosyltransferases > GPI-anchor biosynthesis > Core oligosaccharide
Glycosyltransferase reactions [br08203.html] > Mannosyltransferase reactions

## Genes in model organisms
Homo sapiens (human): PIGZ
Mus musculus (house mouse): Pigz
Drosophila melanogaster (fruit fly): PIG-Z
Saccharomyces cerevisiae (budding yeast): SMP3
Rattus norvegicus (rat): Pigz
Schizosaccharomyces pombe (fission yeast): smp3

## Cross-references
GO: 0000026
CAZy: GT22

## References
Taron BW et al. Human Smp3p adds a fourth mannose to yeast and human glycosylphosphatidylinositol precursors in vivo. J Biol Chem 279:36083-92 (2004) doi:10.1074/jbc.M405081200
